An enzyme

Reactions in KEGG:
* Humulene + Oxygen + [Reduced NADPH---hemoprotein reductase] <=> 10-Hydroxy-alpha-humulene + [Oxidized NADPH---hemoprotein reductase] + H2O (R09934)

This enzyme is Transferred to 1.14.14.113.
EC 1.14.13.150
Class: Oxidoreductases > Acting on paired donors, with incorporation or reduction of molecular oxygen > With NADH or NADPH as one donor, and incorporation of one atom of oxygen into the other donor

Comment:
* Transferred entry: alpha-humulene 10-hydroxylase. Now EC 1.14.14.113, alpha-humulene 10-hydroxylase.

History:
* EC 1.14.13.150 created 2012, deleted 2018
